EPHB6: pathway-derived functional interactions
Reactome functional interaction network. Organism: Homo sapiens.

- EPHB6 acts on [catalysis, same complex, shared input] GIT1, RAC1.
- EPHB6 acts on [catalysis] MYL12A.
- EPHB6 is acted on by [catalysis] APH1A, APH1B, MMP2, MMP9, NCSTN, PSEN1, PSEN2, PSENEN.
- EPHB6 is functionally linked, without direction, to [same complex, shared input] AP2A1, AP2A2, AP2B1, AP2M1, AP2S1, ARHGEF7, DNM1, EFNB1, EFNB2, EFNB3, FYN, NCK2, PAK1, PAK3, SDCBP, SRC.
- EPHB6 is functionally linked, without direction, to [shared input] EFNA1, EFNA2, EFNA3, EFNA4, EFNA5, EPHA1, EPHA10, EPHA2, EPHA3, EPHA4, EPHA5, EPHA6, EPHA7, EPHA8, EPHB1, EPHB2, EPHB3, EPHB4.